Kinetic measurements of one enzymatic reaction
Bos taurus: dihydroorotate dehydrogenase (quinone) (EC 1.3.5.2).
  - forward direction; rate law Michaelis-Menten; pH 7.8, 37 °C; kcat 45.4 ± 1.1 s^-1, concentration(Ubiquinone) 3e-05 M, concentration(L-Dihydroorotate 6'-methylester) 6e-06 to 0.0002 M, Km(L-Dihydroorotate 6'-methylester) 0.0001542 ± 1.35e-05 M

Reaction: Ubiquinone + L-Dihydroorotate 6'-methylester <-> Ubiquinol + Orotate 6'-methylester (SABIO-RK)